C3
Organism: Homo sapiens
Modification: cleavage
Protein name: Complement C3

Substrates and sites (the sources may list a subunit or partner of the modifying enzyme):
- C3: Arg671 [SIGNOR; PMID 26489954, 26806831]; Arg748 [SIGNOR; PMID 26489954, 26806831]
- C5: Arg677 [SIGNOR; PMID 26489954, 31331124]; Arg751 [SIGNOR; PMID 26489954, 31331124]